nalmefene
Macaca mulatta, Comparative Toxicogenomics Database, MeSH C038981

Nalmefene results in increased expression of protein:
- LHB (PMID 10880679)
